Pathway: dTTP biosynthesis
Organism: Shewanella halifaxensis (strain HAW-EB4)

Class: Pyrimidine metabolism

Member: Thymidylate synthase, gene thyA (Shal_1070), UniProt B0TIU4, EC 2.1.1.45
  dUMP + (6R)-5,10-methylene-5,6,7,8-tetrahydrofolate = 7,8-dihydrofolate + dTMP [RHEA:12104]
  Location: Cytoplasm
  Function: Catalyzes the reductive methylation of 2'-deoxyuridine-5'-monophosphate (dUMP) to 2'-deoxythymidine-5'-monophosphate (dTMP) while utilizing 5,10-methylenetetrahydrofolate (mTHF) as the methyl donor and reductant in the reaction, yielding dihydrofolate (DHF) as a by-product. This enzymatic reaction provides an intracellular de novo source of dTMP, an essential precursor for DNA biosynthesis.
  Evidence for the pathway: by sequence model
